Regulon: T-box(Phe) regulon
Species: Clostridium tetani E88
Database: RegPrecise 3
Biological process: Amino acid metabolism
Effector: Phe-tRNA
Regulator family: RF00230
Regulog: T-box(Phe) - Clostridiaceae
Regulator type: RNA regulatory element
Size: 3 genes in 2 operons
Method: comparative genomics reconstruction; positions are relative to the first gene's start codon

Regulated operons:
Operon brnQ1
  Element: TAAAAATTATGATGG... at -360 (score 107.4); TAGGTATTTTTTATT... at -121 (score 23)
  brnQ1 (CTC00787): branched-chain amino acid transport system II carrier protein
Operon pheS-pheT
  Element: ATAGTAAACTATGAC... at -262 (score 97.5)
  pheS (CTC02278): Phenylalanyl-tRNA synthetase alpha chain (EC 6.1.1.20)
  pheT (CTC02277): Phenylalanyl-tRNA synthetase beta chain (EC 6.1.1.20)
